Organism: Rhizobium johnstonii (strain DSM 114642 / LMG 32736 / 3841) (Rhizobium leguminosarum bv. viciae)

Sub-pathway: coproporphyrinogen-III from 5-aminolevulinate
Step 4 of 4: Uroporphyrinogen decarboxylase, gene hemE (RL4742), UniProt Q1MA15, EC 4.1.1.37
  uroporphyrinogen III + 4 H(+) = coproporphyrinogen III + 4 CO2 [RHEA:19865]
  Location: Cytoplasm
  Function: Catalyzes the decarboxylation of four acetate groups of uroporphyrinogen-III to yield coproporphyrinogen-III.
  Evidence for the pathway: by sequence model

Sub-pathway: protoporphyrinogen-IX from coproporphyrinogen-III (O2 route)
Step 1 of 1: Oxygen-dependent coproporphyrinogen-III oxidase, gene hemF (RL3494), UniProt Q1MDJ5, EC 1.3.3.3
  coproporphyrinogen III + O2 + 2 H(+) = protoporphyrinogen IX + 2 CO2 + 2 H2O [RHEA:18257]
  Cofactors: a divalent metal cation
  Location: Cytoplasm
  Evidence for the pathway: by sequence model

Pathway: protoporphyrin-IX biosynthesis (porphyrin-containing compound metabolism) in Rhizobium johnstonii (strain DSM 114642 / LMG 32736 / 3841) (Rhizobium leguminosarum bv. viciae).
